C1R (complement component 1, r subcomponent)
Signalling relations curated in SPIKE. Organism: Homo sapiens.

Interacts with: C1QB (IP) [PMID 16189514]